Corynebacterium tuberculostearicum strain DSM 44922 (BioModels MODEL2407310001): Ubiquinone and other terpenoid-quinone biosynthesis
Organism: Corynebacterium tuberculostearicum
6 reactions and 6 genes.
The model assigns no subsystems; reactions are grouped by the KEGG pathway of their KEGG reaction, so a group may be only a fragment of its pathway.

1. Isochorismate synthase (ICHORS), EC 5.4.4.2
   Chorismate <-> Isochorismate  (cytosol)
   Genes: I6I74_RS10350

2. 2-succinyl-5-enolpyruvyl-6-hydroxy-3-cyclohexene-1-carboxylate synthase (SEPHCHCS), EC 2.2.1.9
   2-Oxoglutarate + H+ + Isochorismate -> 2-succinyl-5-enolpyruvyl-6-hydroxy-3-cyclohexene-1-carboxylate + CO2  (cytosol)
   Genes: WP_179387355.1

3. 2-succinyl-6-hydroxy-2,4-cyclohexadiene 1-carboxylate synthase (SHCHCS3), EC 4.2.99.20
   2-succinyl-5-enolpyruvyl-6-hydroxy-3-cyclohexene-1-carboxylate -> 2-Succinyl-6-hydroxy-2,4-cyclohexadiene-1-carboxylate + Pyruvate  (cytosol)
   Genes: WP_179387355.1

4. O-succinylbenzoate-CoA synthase (SUCBZS), EC 4.2.1.113
   2-Succinyl-6-hydroxy-2,4-cyclohexadiene-1-carboxylate -> H2O + O-Succinylbenzoate  (cytosol)

5. O-succinylbenzoate-CoA ligase (SUCBZL), EC 6.2.1.26
   ATP + CoA + O-Succinylbenzoate -> AMP + Diphosphate + O-Succinylbenzoyl-CoA  (cytosol)
   Genes: WP_005322961.1 and WP_179387351.1

6. Tyrosine transaminase (TYRTA), EC 2.6.1.1, 2.6.1.5, 2.6.1.57, 2.6.1.9
   2-Oxoglutarate + L-Tyrosine <-> 3-(4-Hydroxyphenyl)pyruvate + L-Glutamate  (cytosol)
   Genes: WP_179387070.1 or WP_179387426.1